A pathway in Mus musculus.

How the pathway is wired:
- [Glycolysis / Gluconeogenesis] -> Pyruvate (dashed line)
- Pyruvate -> Oxaloacetate (promoted by Pcx)
- Oxaloacetate -> Citrate
- Citrate -> 2-Oxoglutarate
- 2-Oxoglutarate -> Succinate
- Succinate <-> Fumarate
- Fumarate -> [Nicotinate and nicotinamide metabolism] (dashed line)
- Fumarate <-> Malate
- Malate <-> Oxaloacetate
- L-Alanyl-tRNA -> Protein
- L-Alanyl-tRNA -> L-Alanine (promoted by 6.1.1.7)
- L-Alanine -> [Cyanoamino acid metabolism] + [Selenoamino acid metabolism] + [D-Ala metabolism] (dashed line)
- L-Alanine -> Pyruvate (promoted by Agxt)
- L-Alanine <-> Pyruvate (promoted by Gpt1)
- L-Alanine -> Pyruvate (promoted by 2.6.1.12)
- L-Alanine is linked to L-Aspartate + b-Alanine (promoted by 4.1.1.12)
- L-Aspartate -> [Nicotinate and nicotinamide metabolism] + [Urea cycle and metabolism of amino groups] + [Arg and Pro metabolism] + [Lys biosynthesis] + [beta-Ala metabolism] + [Gly, Ser and Thr metabolism] (dashed line)
- L-Aspartate is linked to L-Aspartyl-tRNA(Asp) (promoted by Dars (Dars1))
- L-Aspartate -> Adenylosuccinate (promoted by 6.3.4.4)
- L-Aspartate is linked to D-Aspartate (promoted by 5.1.1.13)
- L-Aspartate is linked to Oxaloacetate (promoted by Group object (1.4.3.16, 1.4.3.2))
- L-Aspartate -> Oxaloacetate (promoted by Group object (Got1, Got2))
- L-Aspartate -> L-Asparagine (promoted by 6.3.1.1)
- Adenylosuccinate + L-Argininosuccinate <-> Fumarate + L-Aspartate (promoted by 4.3.2.2 (Adsl))
- D-Aspartate -> Oxaloacetate (promoted by Group object (1.4.3.15, 1.4.3.1))
- L-Asparagine is linked to L-Aspartate (promoted by Group object (3.5.1.1, 3.5.1.38))
- L-Asparagine <-> L-Aspartate (promoted by 6.3.5.4)
- L-Asparagine <-> 2-Oxosuccinamate (promoted by 2.6.1.14)
- L-Asparagine -> L-Asparaginyl-tRNA(Asn) (promoted by 6.1.1.22)
- 2-Oxosuccinamate -> Oxaloacetate (promoted by 3.5.1.3)
- L-Asparaginyl-tRNA(Asn) is linked to L-Aspartyl- tRNA (Asn) (promoted by 6.3.5.6)
- L-Aspartyl- tRNA (Asn) is linked to L-Aspartate (promoted by Dars (Dars1))
- D-Alanine -> L-Alanine (promoted by 5.1.1.1)
- [Reductive carboxylate cycle (CO2 fixation)] -> L-Alanine (dashed line)
- [Pyrimidine metabolism] -> b-Alanine (dashed line)
- b-Alanine -> [Pantothenate and CoA biosynthesis] (dashed line)
- Carnosine <-> b-Alanine (promoted by 6.3.2.11 (Carns1))
- Carnosine -> b-Alanine (promoted by 3.4.13.3)
- [Fatty acid metabolism] -> Acetyl-CoA (dashed line)
- Acetyl-CoA -> O-Acetylcarnitine (promoted by 2.3.1.7 (Crat))
- Acetyl-CoA -> Citrate
- Malonate semialdehyde -> Acetyl-CoA (promoted by 1.2.1.18)
- Malonate semialdehyde -> b-Alanine (promoted by 2.6.1.18, Abat)
- [His metabolism] -> L-Aspartate (dashed line)
- N-Carbamoyl-L-aspartate is linked to L-Aspartate (promoted by 3.5.1.7)
- N-Carbamoyl-L-aspartate is linked to L-Aspartate (promoted by 2.1.3.2)
- L-Argininosuccinate -> L-Aspartate (promoted by Ass1)
- N-Acetyl-L-aspartate -> L-Aspartate (with Aspa)
- [Reductive carboxylate cycle (CO2 fixation)] -> Oxaloacetate (dashed line)

Also drawn, without a connecting line: 4.1.1.11

Members (15): Gad1, Abat, Dars1, Adsl, Aspa, Asl, Crat, Gpt, Carns1, Pcx, Ass1, Got1, Agxt, Gad2, Got2

Compounds: Pyruvate, Citrate, Succinate, 2-Oxosuccinamate, L-Asparagine, Oxaloacetate, b-Alanine, Malonate semialdehyde, L-Asparaginyl-tRNA(Asn), Acetyl-CoA, 2-Oxoglutarate, L-Aspartate, Adenylosuccinate, N-Carbamoyl-L-aspartate, Malate, D-Aspartate, L-Alanine, L-Aspartyl- tRNA (Asn), L-Argininosuccinate, D-Alanine, Fumarate, L-Aspartyl-tRNA(Asp), N-Acetyl-L-aspartate, Carnosine, O-Acetylcarnitine

This is the pathway: Alanine and aspartate metabolism
Mus musculus pathway, WikiPathways WP240
Classified as: alanine, aspartate and glutamate metabolic pathway

Pathway describing the metabolism of alanine and aspartate, and indications how it related to other metabolic pathways.

Linked pathways: beta-Ala metabolism; Fatty acid metabolism; Gly, Ser and Thr metabolism; Pyrimidine metabolism; D-Ala metabolism; Reductive carboxylate cycle (CO2 fixation); Cyanoamino acid metabolism; Arg and Pro metabolism; Nicotinate and nicotinamide metabolism; Selenoamino acid metabolism; Urea cycle and metabolism of amino groups; Lys biosynthesis; Pantothenate and CoA biosynthesis; His metabolism; Glycolysis / Gluconeogenesis
Diagram labels: Citrate cycle (TCA cycle)
Notes on components:
- 2-Oxosuccinamate: 2-Oxosuccinamate
- L-Asparaginyl-tRNA(Asn): L-Asparaginyl-tRNA(Asn)
- 2-Oxoglutarate: 2-Oxoglutarate
- N-Carbamoyl-L-aspartate: N-Carbamoyl-L-aspartate
- L-Aspartyl- tRNA (Asn): L-Aspartyl-tRNA(Asn)
- L-Argininosuccinate: (L-Arginino)succinate
- N-Acetyl-L-aspartate: N-Acetyl-L-aspartate